DPM2 (Homo sapiens): relations recorded in KEGG
Pathway Commons derived these pairs by rule from the database's reactions. Any PMIDs belong to those reactions, and may not test the pair.

DPM2 catalyses a step that follows the step catalysed by B3GLCT; B4GALT5; ENTPD3; EXTL3; GBGT1; GCNT3; GCNT4; GXYLT1; GYS2; LFNG; MBOAT7 [PMID 8900170, 9463366, 10944123, 16162815, 18094042, 18772128]; MGAT5B; OGT; PLOD3; PNPT1; POGLUT1; POMGNT1.
DPM2 catalyses a step that precedes the step catalysed by AK3; B3GLCT; ENTPD3; ENTPD5; EXTL3; GBGT1; GCNT3; GCNT4; GXYLT1; LFNG; MGAT5B; OGT; PLOD3; PNPT1; POGLUT1; POMGNT1.